beta-Thujene
KEGG compound C21702

## Reactions
  Geranyl diphosphate <=> beta-Thujene + Diphosphate (R11842, EC 4.2.3.177)
